MNXR207109: reaction in the MetaNetX namespace

Reaction: (4S)-4-hydroxy-L-glutamate + 2 H(+) + NADPH = (3S,5R)-1-pyrroline-3-hydroxy-5-carboxylic acid + NADP(+) + 2 H2O
Mass and charge balanced.
Compounds:
- (4S)-4-hydroxy-L-glutamate (MNXM1371442; chebi:6331), C5H8NO5, charge -1, SMILES [NH3+][C@@H](C[C@@H](O)C(=O)[O-])C(=O)[O-]
- H(+) (MNXM1; mnx:PROTON), H, charge 1, SMILES [H+]
- NADPH (MNXM738702; chebi:57783), C21H26N7O17P3, charge -4, SMILES NC(=O)C1=CN([C@@H]2O[C@H](COP(=O)([O-])OP(=O)([O-])OC[C@H]3O[C@@H](N4C=NC5=C4N=CN=C5N)[C@H](OP(=O)([O-])[O-])[C@@H]3O)[C@@H](O)[C@H]2O)C=CC1
- (3S,5R)-1-pyrroline-3-hydroxy-5-carboxylic acid (MNXM31144; chebi:37005), C5H7NO3, charge 0, SMILES O=C(O)[C@H]1C[C@H](O)C=N1
- NADP(+) (MNXM5; chebi:58349), C21H25N7O17P3, charge -3, SMILES NC(=O)C1=CC=C[N+]([C@@H]2O[C@H](COP(=O)([O-])OP(=O)([O-])OC[C@H]3O[C@@H](N4C=NC5=C4N=CN=C5N)[C@H](OP(=O)([O-])[O-])[C@@H]3O)[C@@H](O)[C@H]2O)=C1
- H2O (WATER; mnx:WATER), H2O, charge 0, SMILES [H]O[H]

The same reaction in each source database:
- VMH r0686: 2 Water + Nicotinamide adenine dinucleotide phosphate + L-1-Pyrroline-3-hydroxy-5-carboxylate => h + Nicotinamide adenine dinucleotide phosphate - reduced + erythro-4-hydroxy-L-glutamate(1-)
